A glycan

Properties:
Mass: 862.6 (Ser/Thr)
Composition: (GalNAc)1 (GlcNAc)1 (Man)1 (Rib-ol)1 (P)2 (Ser/Thr)1

Pathways:
Mannose type O-glycan biosynthesis (map00515)
Metabolic pathways (map01100)

Modules:
O-glycan biosynthesis, mannose type (core M3) (M00872)

This glycan is (GalNAc)1 (GlcNAc)1 (Man)1 (Rib-ol)1 (P)2 (Ser/Thr)1.
KEGG glycan G13093
